A KEGG ortholog group

## Pathways
* Neurotrophin signaling pathway (map04722)

## Functional classification
* KEGG Orthology (KO) > Brite Hierarchies > Protein families: genetic information processing > Transcription factors
* Transcription factors > Eukaryotic type > Zinc finger > Cys2His2 others

This ortholog is zinc finger protein 274.
KEGG ortholog K12458
Symbol: ZNF274

## Genes in model organisms
* Homo sapiens (human): ZNF274
* Mus musculus (house mouse): Zfp369, Zfp110
* Rattus norvegicus (rat): Zfp110

## References
* Yano K et al. Identification and characterization of human ZNF274 cDNA, which encodes a novel kruppel-type zinc-finger protein having nucleolar targeting ability. Genomics 65:75-80 (2000) doi:10.1006/geno.2000.6140
* Linggi MS et al. Neurotrophin receptor interacting factor (NRIF) is an essential mediator of apoptotic signaling by the p75 neurotrophin receptor. J Biol Chem 280:13801-8 (2005) doi:10.1074/jbc.M410435200
